serine/threonine-protein kinase Kist
KEGG ortholog K08877
Symbol: UHMK1, KIS
EC: 2.7.11.1

## Functional classification
- KEGG Orthology (KO) > Brite Hierarchies > Protein families: metabolism > Protein kinases
- Enzymes > 2. Transferases > 2.7  Transferring phosphorus-containing groups > 2.7.11  Protein-serine/threonine kinases > 2.7.11.1  non-specific serine/threonine protein kinase
- Protein kinases > Serine/threonine kinases: Other > Other

## Genes in model organisms
- Homo sapiens (human): UHMK1
- Mus musculus (house mouse): Uhmk1
- Rattus norvegicus (rat): 134482856, Uhmk1, Uhmk1l1
- Danio rerio (zebrafish): uhmk1

## References
- Maucuer A et al. KIS is a protein kinase with an RNA recognition motif. J Biol Chem 272:23151-6 (1997) PMID:9287318
